# YhgD regulon

Organism: Bacillus licheniformis DSM 13
Source: RegPrecise 3
Regulator type: Transcription factor
Size: 2 genes in 1 operons
Method: comparative genomics reconstruction; positions are relative to the first gene's start codon

Regulated operons:
Operon yhgD-yhgE
  Site: TGACCAAAATGTTCAAATAGTCA at -41 (score 6.2)
  yhgD (BLi01095): Transcriptional regulator, TetR family
  yhgE (BLi01096): Predicted membrane protein

Regulator family: TetR
Regulator locus tag: BLi01095
Regulog: YhgD - Bacillales
